compound 26 [PMID: 39453309]
Type: synthetic organic

Targets:
- CoV 3C-like (main) protease (inhibitor, inhibition; pIC50 8.2; sars-cov-2; PMID 39453309)
- CoV 3C-like (main) protease (inhibitor, inhibition; pIC50 7.5; mers-cov; PMID 39453309)
- CoV 3C-like (main) protease (inhibitor, inhibition; pKi 7.9; sars-cov-2; PMID 39453309)
- CoV 3C-like (main) protease (inhibitor, inhibition; pIC50 8.4; sars-cov; PMID 39453309)